RHEA:10280: caffeine synthase

Enzyme classification: EC 2.1.1.160, caffeine synthase
Equation: 1,7-dimethylxanthine + S-adenosyl-L-methionine = caffeine + S-adenosyl-L-homocysteine + H(+)
Participants:
- 1,7-dimethylxanthine: CHEBI:25858; formula C7H8N4O2, charge 0; SMILES Cn1c(=O)[nH]c2ncn(C)c2c1=O
- S-adenosyl-L-methionine [S-adenosyl-L-methionine zwitterion]: CHEBI:59789; formula C15H23N6O5S, charge 1; SMILES C[S+](CC[C@H]([NH3+])C(=O)[O-])C[C@H]1O[C@@H](n2cnc3c(N)ncnc32)[C@H](O)[C@@H]1O
- caffeine: CHEBI:27732; formula C8H10N4O2, charge 0; SMILES Cn1c(=O)c2c(ncn2C)n(C)c1=O
- S-adenosyl-L-homocysteine [S-adenosyl-L-homocysteine zwitterion]: CHEBI:57856; formula C14H20N6O5S, charge 0; SMILES Nc1ncnc2c1ncn2[C@@H]1O[C@H](CSCC[C@H]([NH3+])C(=O)[O-])[C@@H](O)[C@H]1O
- H(+) [hydron]: CHEBI:15378; formula H, charge 1; SMILES [H+]
Reaction SMILES (left to right): CN1C=NC2=C1C(=O)N(C)C(=O)N2.C[S+](CC[C@H]([NH3+])C(=O)[O-])C[C@H]1O[C@@H](N2C=NC3=C2N=CN=C3N)[C@H](O)[C@@H]1O>>CN1C=NC2=C1C(=O)N(C)C(=O)N2C.NC1=NC=NC2=C1N=CN2[C@@H]1O[C@H](CSCC[C@H]([NH3+])C(=O)[O-])[C@@H](O)[C@H]1O.[H+]
Status: approved, chemically balanced.
Gene Ontology function: GO:0102741 caffeine synthase activity
Cross-references: MetaCyc RXN-7601; KEGG R07921

Enzymes curated in Swiss-Prot (8 proteins, 6 organisms):
- Camellia irrawadiensis (Burmese tea): ICS1, 7-methylxanthine methyltransferase ICS1 (Q2HXL9; physiological direction left-to-right; experimental; PMID:16333668)
- Camellia ptilophylla (Cocoa tea): PCS1, 7-methylxanthine methyltransferase PCS1 (Q2HXI6; physiological direction left-to-right; experimental; PMID:16333668)
- Camellia sinensis (Tea plant) (Thea sinensis): TCS2, Probable caffeine synthase 2 (Q68CM3; physiological direction left-to-right; by similarity); TCS1, 3,7-dimethylxanthine N-methyltransferase TCS1 (Q9FZN8; physiological direction left-to-right; experimental; PMID:10984041, PMID:16333668)
- Camellia sinensis var. assamica (Assam tea) (Thea assamica): CS, 3,7-dimethylxanthine N-methyltransferase TCS1 (A0A6C0WW38; physiological direction left-to-right; experimental; PMID:32193380)
- Coffea arabica (Arabian coffee): DXMT1, 3,7-dimethylxanthine N-methyltransferase 1 (Q8H0D2; physiological direction left-to-right; experimental; PMID:12746542); DXMT2, 3,7-dimethylxanthine N-methyltransferase 2 (Q8H0D3; physiological direction left-to-right; experimental; PMID:12527364)
- Coffea canephora (Robusta coffee): DXMT, 3,7-dimethylxanthine N-methyltransferase (A4GE70; physiological direction left-to-right; experimental; PMID:17434991)

Literature: PMID:10984041, PMID:12527364, PMID:12746542, PMID:10364410
